Schematic model of NUMB6-induced EMT in the regulation of cancer cell migration and invasion
Human NUMB6 Induces Epithelial-Mesenchymal Transition and Enhances Breast Cancer Cells Migration and Invasion. Aldona A. Karaczyn, et al. J Cell Biochem. ;118(2):237-251. PMC5434706, F8

Schematic model of NUMB6-induced EMT in the regulation of cancer cell migration and invasion. The interaction of NUMB6 with Akt signaling pathway by unknown mechanism mediates induction of Slug transcription factor, ultimately leading to EMT. We found that EMT activation by NUMB6 overexpression triggered DB-7 cells migratory and invasive behavior. Because Akt pathway has been shown to affect cancer cell migration and invasion, we showed that chemical inhibition of the Akt phosphorylation abolished Slug expression in NUMB6 DB-7 cells, which in turn displayed reduced migration and invasion in vitro.

Candidate Homo sapiens genes, from OCR of the figure and alias matching: AKT1, AKT2, AKT3, SNAI2, ITK, SLC22A3, MMP9, CDH1, FZR1
